MNXR143798: arabinofuranan 3-O-arabinosyltransferase

Reaction: mycobacterial arabinogalactan containing linear arabinofuran + 6 trans,octa-cis-decaprenylphospho-beta-D-arabinofuranose = (Araf)36(Galf)30-Rha-GlcNAc-P-P-C50 + 6 trans,octa-cis-decaprenyl phosphate
Not balanced or not checked.
EC numbers: 2.4.2.47 (arabinofuranan 3-O-arabinosyltransferase)

The same reaction in each source database:
- MetaCyc RXN-11092: (Araf)30(Galf)30-Rha-GlcNAc-P-P-C50 + 6 trans,octacis-decaprenylphospho-beta-D-arabinofuranose => (Araf)36(Galf)30-Rha-GlcNAc-P-P-C50 + 6 trans,octacis-decaprenyl phosphate + 6 H+
